HTH-type transcriptional regulator, fmd operon transcriptional regulator
KEGG ortholog K09714
Symbol: tfx

Functional classification:
- KEGG Orthology (KO) > Brite Hierarchies > Protein families: genetic information processing > Transcription factors
- Transcription factors > Prokaryotic type > Helix-turn-helix > Other families

Cross-references:
- COG: COG1356

References:
- Hochheimer A et al. The DNA binding protein Tfx from Methanobacterium thermoautotrophicum: structure, DNA binding properties and transcriptional regulation. Mol Microbiol 31:641-50 (1999) doi:10.1046/j.1365-2958.1999.01204.x
